Curated chemical-gene interactions, Comparative Toxicogenomics Database
Organism: Rattus norvegicus

Effects on cell and tissue processes:
- [Cisplatin affects fatty acid metabolic process] which results in decreased abundance of the compound, in Serum (PMID 39182635)

Compound: isocaproic acid (MeSH C034527)
